Pathway figure: The thiamine biosynthesis pathway in plants
Paper: Enhancement of Thiamine Biosynthesis in Oil Palm Seedlings by Colonization of Endophytic Fungus Hendersonia toruloidea. Amirah N. Kamarudin, et al. Front Plant Sci. 2017;8:1799. PMC5651052, F1

Caption: The thiamine biosynthesis pathway in plants. HMP-P, hydroxymethylpyrimidine phosphate; HMP-PP, hydroxymethylpyrimidine pyrophosphate; HET-P, hydroxyethylthiazole phosphate; THIC, hydroxymethylpyrimidine synthase; THI4, thiazole biosynthetic protein; TH1, hydroxymethylpyrimidine phosphate kinase; TH2, thiamine monophosphate phosphatase; TPK, thiamine pyrophosphate kinase. [Adapted from . The figure is reproduced with permission from the copyright holder.]
